Causal activity model. Organism: Danio rerio.

1. activity of septin6 [PMID 36855298]
   is causally upstream of or within defense response to bacterium [PMID 36855298]
2. activity of septin15 [PMID 36855298]
   is causally upstream of or within defense response to bacterium [PMID 36855298]

Gene products: septin15, septin6

Model: Defense response to bacterium enabled by septin6 and septin15 Drer